Organism: Geobacillus thermodenitrificans (strain NG80-2)

Member: Lipoprotein signal peptidase, gene lspA (GTNG_1002), UniProt A4IM26, EC 3.4.23.36
  Release of signal peptides from bacterial membrane prolipoproteins. Hydrolyzes -Xaa-Yaa-Zaa-|-(S,diacylglyceryl)Cys-, in which Xaa is hydrophobic (preferably Leu), and Yaa (Ala or Ser) and Zaa (Gly or Ala) have small, neutral side chains.
  Location: Cell membrane; Multi-pass membrane protein
  Function: This protein specifically catalyzes the removal of signal peptides from prolipoproteins.
  Evidence for the pathway: by sequence model

Pathway: lipoprotein biosynthesis (signal peptide cleavage) (protein modification) in Geobacillus thermodenitrificans (strain NG80-2).
